# hsa-miR-526b-3p

Organism: Mus musculus
Source: miRTarBase
Content: experimentally tested microRNA to target interactions; genes are those of the organism named

Weak evidence from HITS-CLIP聽, PMID 24038734 (2):
Fem1a, Piwil2
